Organism: Pseudomonas aeruginosa PAO1
Location: Cytoplasmic
Specific function: pyridoxal phosphate binding, catalytic activity

Gene Ontology
Function: pyridoxal phosphate binding; catalytic activity

Protein: probable cystathionine gamma-lyase cystathionase; gamma-cystathionase; cysteine desulfhydrase; cystine desulfhydrase; homoserine dehydratase; homoserine deaminase (PA0400); also called metC; metB